Caption: Outline of metabolic pathway for homocysteine. (1) Transmethylation. Conversion of methionine to homocysteine, thereby transferring methyl group to other species (R). (2) Transsulfuration. Irreversible conversion of homocysteine to cysteine: via rate limiting enzyme cystathionine-β-synthase, with vitamin B6 as essential co-factor. (3) Remethylation. Regeneration of methionine from homocysteine: catabolised by methionine synthase, with 5,10-methylene-tetrahydrofolate (MTHF, a form of folic acid) and vitamin B12, as essential co-factors. (4) Regeneration of MTHF from tetrahydrofolate (THF), catabolised by enzyme 5,10-methylene-tetrahydrofolate reductase (MTHFR).
Paper: Homocysteine: a novel risk factor for coronary heart disease in UK Indian Asians. J. CHAMBERS, et al. Heart. 2001 Aug;86(2):121-122. PMC1729859, F1
Pathway figure: Outline of metabolic pathway for homocysteine
